Pathway: L-histidine biosynthesis
Organism: Buchnera aphidicola subsp. Melaphis rhois

Class: Amino-acid biosynthesis

Sub-pathway: L-histidine from 5-phospho-alpha-D-ribose 1-diphosphate
Step 1 of 9: ATP phosphoribosyltransferase, gene hisG, UniProt Q9RQ83, EC 2.4.2.17
  1-(5-phospho-beta-D-ribosyl)-ATP + diphosphate = 5-phospho-alpha-D-ribose 1-diphosphate + ATP [RHEA:18473]
  Cofactors: Mg(2+)
  Regulation: Feedback inhibited by histidine.
  Location: Cytoplasm
  Function: Catalyzes the condensation of ATP and 5-phosphoribose 1-diphosphate to form N'-(5'-phosphoribosyl)-ATP (PR-ATP). Has a crucial role in the pathway because the rate of histidine biosynthesis seems to be controlled primarily by regulation of HisG enzymatic activity.
  Evidence for the pathway: by sequence model
Step 5 of 9: Imidazole glycerol phosphate synthase subunit HisH, gene hisH, UniProt Q84I55, EC 4.3.2.10, 3.5.1.2
  5-[(5-phospho-1-deoxy-D-ribulos-1-ylimino)methylamino]-1-(5-phospho-beta-D-ribosyl)imidazole-4-carboxamide + L-glutamine = D-erythro-1-(imidazol-4-yl)glycerol 3-phosphate + 5-amino-1-(5-phospho-beta-D-ribosyl)imidazole-4-carboxamide + L-glutamate + H(+) [RHEA:24793]
  L-glutamine + H2O = L-glutamate + NH4(+) [RHEA:15889]
  Location: Cytoplasm
Step 7 of 9: Histidinol-phosphate aminotransferase, gene hisC, UniProt Q84I52, EC 2.6.1.9
  L-histidinol phosphate + 2-oxoglutarate = 3-(imidazol-4-yl)-2-oxopropyl phosphate + L-glutamate [RHEA:23744]
  Cofactors: pyridoxal 5'-phosphate
  Evidence for the pathway: by sequence model
Step 9 of 9: Histidinol dehydrogenase, gene hisD, UniProt Q9RQ82, EC 1.1.1.23
  L-histidinol + 2 NAD(+) + H2O = L-histidine + 2 NADH + 3 H(+) [RHEA:20641]
  Cofactors: Zn(2+)
  Function: Catalyzes the sequential NAD-dependent oxidations of L-histidinol to L-histidinaldehyde and then to L-histidine.
